L-alanine degradation III

Organisms with evidence: Glycine max, Arabidopsis thaliana
Source: PlantCyc 17.0

Steps:
1. L-alanine + 2-oxoglutarate <=> pyruvate + L-glutamate (EC 2.6.1.2; ALANINE-AMINOTRANSFERASE-RXN)
   enzyme: alanine:2-oxoglutarate aminotransferase [Arabidopsis thaliana], encoded by AOAT1 (AT1G23310); located in peroxisome; evidence: PMID 12631323, 12529529. Note: AOAT1 (GGAT1) is peroxisomal located. Knock-out plants have reduced activity of AOAT, GPAT (glutamate:pyruvate aminotransferase), AGAT (alanine:glyoxylate aminotransferase) and GGAT (glutamate:glyoxylate aminotransferase). The GGAT and AGAT activities were reduced most drastically. These indicate AOAT1 is primarily involved in photorespiration. Similary, AOAT2 (GGAT2), which is predicted to be located in the peroxisome, is likely involved in photorespiration. In vitro assay of the recombinant proteins indicated that GGAT1 and GGAT2 have four aminotransferase activities, namely GGAT, AGAT, GPAT and AOAT. The two recombinant proteins exhibited very similar Km values towards amino acid substrates glutamate and alanine, as well as the oxoacid substrates glyoxylate, pyruvate and 2-oxoglutarate.
   enzyme: alanine transaminase [Arabidopsis thaliana], encoded by AOAT1 (AT1G23310); located in peroxisome; evidence: PMID 12631323, 12529529. Note: AOAT1 (GGAT1) is peroxisomal located. Knock-out plants have reduced activity of AOAT, GPAT (glutamate:pyruvate aminotransferase), AGAT (alanine:glyoxylate aminotransferase) and GGAT (glutamate:glyoxylate aminotransferase). The GGAT and AGAT activities were reduced most drastically. These indicate AOAT1 is primarily involved in photorespiration. Similary, AOAT2 (GGAT2), which is predicted to be located in the peroxisome, is likely involved in photorespiration. In vitro assay of the recombinant proteins indicated that GGAT1 and GGAT2 have four aminotransferase activities, namely GGAT, AGAT, GPAT and AOAT. The two recombinant proteins exhibited very similar Km values towards amino acid substrates glutamate and alanine, as well as the oxoacid substrates glyoxylate, pyruvate and 2-oxoglutarate.
   enzyme: L-alanine:2-oxoglutarate aminotransferase [Arabidopsis thaliana], encoded by TAA1 (AT1G70560); evidence: PMID 18394996, 18394997. Note: The TAA1 protein is involved in the formation of indole-3-pyruvate, a precursor to indole-3-acetate (IAA), a biologically important auxin that acts as a phytohormone in many plant species [PMID 18394996, 18394997, 15749753]. In vitro assays reveal that this pyridoxal 5'-phosphate (PLP)-dependent aminotransferase can act on a number of different L-amino acids, including L-phenylalaine, L-tyrosine, L-leucine, L-alanine, L-methionine, and L-glutamine using either pyruvate or 2-oxoglutarate as a cosubstrate. However, enzymatic assays, in silico docking experiments, and mutant phenotypic analyses all suggest that L-tryptophan is the in vivo substrate for this enzyme [PMID 18394996, 18394997]. TAA1 has a Km of 0.29 mM and a Vmax of 12.9 μM/min when tested with L-tryptophan and pyruvate. It is unclear whether pyruvate or 2-oxoglutarate is the more biologically relevant cosubstrate for this enzyme. The gene encoding this protein was identified in screens for shade avoidance mutants and mutants with a weak ethylene insensitivity suggesting that the auxin synthesized through a TAA1-mediated pathway is particularly important for the responses to specific environmental and hormonal stimuli. In addition, normal developmental processes, such as embryogenesis, that require proper auxin levels, are disrupted when TAA1 and one or more of its closely related family members (i.e. TAR1 and TAR2) are knocked-out in Arabidopsis plants. This enzyme activity appears to be widely distributed in the plant kingdom, based on the ability of enzymatic extracts from 30 different species distributed among 16 families, to catalyze the formation of IPA in a transaminase reaction. Three species of algae also have this activity.
   enzyme: alanine transaminase [Megathyrsus maximus], gene not recorded. Note: Alanine aminotransferase activity, along with other C4 enzymes, was detected in leaf extracts of Panicum maximum. No further information is available about this enzyme's properties.
   enzyme: alanine transaminase [Arabidopsis thaliana], encoded by AOAT4 (AT1G17290); located in cytosol; evidence: PMID 17319845. Note: Expression of AlaAT1 and AlaAT2 (AOAT4 and AOAT3, respectively) are induced under hypoxic conditions, oxygen stress. Comparison of the AlaAT1 knock-out mutants with wild type plants for alanine concentration changes over hypoxic stress and the subsequent recovery indicated that AlaAT1 is primarily involved in alanine breakdown during recovery from low oxygen stress. Alanine biosynthesis under hypoxia does not require AlaAT1 activity.
   enzyme: alanine transaminase [Panicum miliaceum], encoded by AlaAT-2; evidence: PMID 1450385. Note: A cDNA of putative alanine aminotransferase was cloned from the NAD-ME type C4 plant Panicum miliaceum. It was found to express in both mesophyll and bundle sheath cells, and the gene expression was light-inducible. The mRNA accumulation increased dramatically during greening in both cell types which is in agreement with its predicted role in C4 photosynthesis. No experimental information regarding enzyme property or activity of alanine transaminase from Panicum miliaceum or any other NAD-ME type C4 plant could be found in the literature.
   enzyme: Alanine aminotransferase 2, mitochondrial, encoded by AT1G72330
   enzyme: alanine transaminase [Zea mays], encoded by alt7, alt8 (Zm00001d007937)
   enzyme: alanine:2-oxoglutarate aminotransferase [Arabidopsis thaliana], encoded by AOAT2 (AT1G70580); located in peroxisome; evidence: PMID 12529529. Note: In vitro assay of the recombinant proteins indicated that GGAT1 and GGAT2 have four aminotransferase activities, namely GGAT, AGAT, GPAT and AOAT. The two recombinant proteins exhibited very similar Km values towards amino acid substrates glutamate and alanine, as well as the oxoacid substrates glyoxylate, pyruvate and 2-oxoglutarate. AOAT2 (GGAT2), which is predicted to be located in the peroxisome, is likely involved in photorespiration.
   enzyme: alanine transaminase [Arabidopsis thaliana], encoded by AOAT2 (AT1G70580); located in peroxisome; evidence: PMID 12529529. Note: In vitro assay of the recombinant proteins indicated that GGAT1 and GGAT2 have four aminotransferase activities, namely GGAT, AGAT, GPAT and AOAT. The two recombinant proteins exhibited very similar Km values towards amino acid substrates glutamate and alanine, as well as the oxoacid substrates glyoxylate, pyruvate and 2-oxoglutarate. AOAT2 (GGAT2), which is predicted to be located in the peroxisome, is likely involved in photorespiration.

Genes (8): AOAT1, TAA1, AOAT4, AlaAT-2, AT1G72330, alt7, AOAT2, alt8

Identifier: ALANINE-DEG3-PWY
Pathway class: L-alanine Degradation
Expected taxonomic range: Eukaryota
References: PMID 12529529, 12631323, 17319845, 20414691

Summary:
Not much was known about alanine metabolism in plants until fairly recently. It has been shown that alanine is produced in large amounts and becomes one of the most abundant amino acids in plant roots under hypoxic conditions, and that alanine concentration decreases after the plants were returned to normal oxygen conditions. It is hypothesized that during hypoxia, alanine production maybe an effective mechanism used by plants to conserve nitrogen and carbon atoms that otherwise would be lost by anaerobic fermentation. Upon return to normal oxygen conditions, alanine degradation releases the stored nitrogen and carbon pools. alanine:oxoglutarate aminotransferase (AOAT) catalyzes a reversible reaction that is involved in both biosynthesis and degradation of alanine. The Arabidopsis genome has a gene family of four AOAT genes. Two of them, AOAT1 and AOAT2 (GGAT1 and GGAT2, respectively) were shown, by in vitro assay using recombinant proteins, have four aminotransferase activities, namely glutamate:glyoxylate aminotransferase, alanine:glyoxylate aminotransferase, glutamate:pyruvate aminotransferase and AOAT. The two recombinant proteins exhibited very similar Km values towards amino acid substrates glutamate and alanine, as well as the oxoacid substrates glyoxylate, pyruvate and 2-oxoglutarate. Among the four enzyme activities, glutamate:glyoxylate aminotransferase and alanine:glyoxylate aminotransferase activities were most drastically reduced in the AOAT1 knock-out plants indicating AOAT1 is primarily involved in photorespiration. In agreement with this, the enzyme is located in peroxisomes. AOAT3 (AlaAT2) is predicted located in the mitochondrion. AOAT4 (AlaAT1) is located in the cytosol. Expression of these genes is induced under hypoxic conditions. Comparison of the AOAT4 knock-out mutants with wild type plants for alanine concentration changes over hypoxic stress and the subsequent recovery indicated that AOAT4 is primarily involved in alanine breakdown during recovery from low oxygen stress. Alanine biosynthesis under hypoxia does not require AOAT4 activity. The in vivo role of AOAT2 and AOAT3 is not clear.
